Rac1b enhances cell survival through activation of the JNK2/c-JUN/Cyclin-D1 and AKT2/MCL1 pathways
Rac1b enhances cell survival through activation of the JNK2/c-JUN/Cyclin-D1 and AKT2/MCL1 pathways. Gang Li, et al. Oncotarget. 2016 Apr 5;7(14):17970-17985. PMC4951264, F8

Bold arrows represent the major anti-apoptotic pathway.

Candidate Homo sapiens genes, from OCR of the figure and alias matching: AKT2, MCL1, CCND1
Candidate Mus musculus genes, from OCR of the figure and alias matching: Akt2, Mcl1, Ccnd1
